# Monocarboxylate transporter 8 (gene SLC16A2, UniProt P36021, HMDBP01112); also called MCT 7, MCT 8, Monocarboxylate transporter 7, Solute carrier family 16 member 2, X-linked PEST-containing transporter

Organism: Homo sapiens
Type: transporter
Location: Cell membrane; Multi-pass membrane protein
General function: Involved in transmembrane transport
Specific function: Very active and specific thyroid hormone transporter. Stimulates cellular uptake of thyroxine (T4), triiodothyronine (T3), reverse triiodothyronine (rT3) and diidothyronine. Does not transport Leu, Phe, Trp or Tyr
Domains: MFS_1 (PF07690)

## Associated metabolites
Pyruvic acid (PMID 16604139); L-Tyrosine (PMID 12871948); L-Tryptophan (PMID 12871948)

## Gene Ontology
Process: transmembrane transport; transport; establishment of localization

## References
PMID 17081983, PMID 19413330, PMID 15772651, PMID 7981683, PMID 14661163, PMID 18398436, PMID 15488219, PMID 15889350, PMID 18636565